Curated chemical-gene interactions, Comparative Toxicogenomics Database
Organism: Rattus norvegicus

Effects on cell and tissue processes:
- the compound inhibits the reaction [Soman results in increased cell death], in Amygdala, Neurons (PMID 25825357)
- the compound inhibits the reaction [Soman results in increased cell death], in Entorhinal Cortex, Neurons (PMID 25825357)
- the compound inhibits the reaction [Soman results in increased cell death], in Piriform Cortex, Neurons (PMID 25825357)

Compound: isospaglumic acid (MeSH C027172)
